MNXR123817: long-chain-alcohol O-fatty-acyltransferase

Reaction: a very-long-chain fatty alcohol (MNXM2420) + a long-chain fatty acyl-CoA (MNXM734221) = CoA (MNXM727276) + a very-long-chain alcohol--long-chain acyl wax ester (MNXM744073)
Not balanced or not checked.
Compounds:
- a very-long-chain fatty alcohol (MNXM2420; metacycM:Very-Long-Chain-Alcohols), C23H47O*, charge 0, SMILES [*]CCCCCCCCCCCCCCCCCCCCCCCO
- a long-chain fatty acyl-CoA (MNXM734221; metacycM:Long-Chain-Acyl-CoAs), C34H55N7O17P3S*, charge -4, SMILES [*]CCCCCCCCCCCCC(=O)SCCNC(=O)CCNC(=O)[C@H](O)C(C)(C)COP(=O)([O-])OP(=O)([O-])OC[C@H]1O[C@@H](N2C=NC3=C2N=CN=C3N)[C@H](O)[C@@H]1OP(=O)([O-])[O-]
- CoA (MNXM727276; chebi:57287), C21H32N7O16P3S, charge -4, SMILES CC(C)(COP(=O)([O-])OP(=O)([O-])OC[C@H]1O[C@@H](N2C=NC3=C2N=CN=C3N)[C@H](O)[C@@H]1OP(=O)([O-])[O-])[C@@H](O)C(=O)NCCC(=O)NCCS
- a very-long-chain alcohol--long-chain acyl wax ester (MNXM744073; metacycM:VLC-alcohol-LC-acyl-ester), C36H70O2*2, charge 0, SMILES [*]CCCCCCCCCCCCCCCCCCCCCCCOC(=O)CCCCCCCCCCCC[*]
EC numbers: 2.3.1.75 (long-chain-alcohol O-fatty-acyltransferase)

The same reaction in each source database:
- MetaCyc RXNQT-4193: a very-long-chain fatty alcohol + a long-chain fatty acyl-CoA => a very-long-chain alcohol--long-chain acyl wax ester + coenzyme A
